MME
Type: protein
Organism: Homo sapiens
Identifier: P08473
Protein name: Neprilysin

Curated causal relations that act on it:
1. CSNK2A1 (Casein kinase II subunit alpha) down-regulates MME by phosphorylation at Ser6 (sQMDITDI).
  Evidence (PMID 20957047; Homo sapiens): The cytoplasmic n-terminal domain of nep interacts with the phosphatase and tensin homologue deleted on chromosome 10 (pten) thereby regulating intracellular signaling via akt. Ser 6 is efficiently phosphorylated by protein kinase ck2. The phosphorylation of the cytoplasmic domain of nep inhibits its interaction with pten.
2. CSNK2B (Casein kinase II subunit beta) acts, with unknown effect, on MME by phosphorylation at Ser6 (sQMDITDI).
  Evidence (PMID 8943850; Homo sapiens, NALM-6 cell): Taken together, these data indicate that CD10/NEP is itself phosphorylated by CKII and that CD10/NEP co-associates with additional tyrosine phosphoproteins including lyn.